Dimethylallyl diphosphate biosynthesis in Solidesulfovibrio magneticus (strain ATCC 700980 / DSM 13731 / RS-1) (Desulfovibrio magneticus)

Class: Isoprenoid biosynthesis

Sub-pathway: dimethylallyl diphosphate from (2E)-4-hydroxy-3-methylbutenyl diphosphate
Step 1 of 1: 4-hydroxy-3-methylbut-2-enyl diphosphate reductase, gene ispH (DMR_26630), UniProt C4XUD2, EC 1.17.7.4
  isopentenyl diphosphate + 2 oxidized [2Fe-2S]-[ferredoxin] + H2O = (2E)-4-hydroxy-3-methylbut-2-enyl diphosphate + 2 reduced [2Fe-2S]-[ferredoxin] + 2 H(+) [RHEA:24488]
  dimethylallyl diphosphate + 2 oxidized [2Fe-2S]-[ferredoxin] + H2O = (2E)-4-hydroxy-3-methylbut-2-enyl diphosphate + 2 reduced [2Fe-2S]-[ferredoxin] + 2 H(+) [RHEA:24825]
  Cofactors: [4Fe-4S] cluster
  Evidence for the pathway: by sequence model
